Automatic matches of the figure's words to Homo sapiens gene names (unchecked): TLR4, MYD88, CHUK, IKBKB, IKBKG, IKBKE, TBK1, NFKB1, IRF6, TNFRSF9, TNF, IL18, IL6, CXCL8, IL1A, IL1B, TJP1, ADM, YME1L1

Caption: Inhibition of the activation of the TLR4/NF-κB signaling pathway. Sleep deprivation impairs the gut by reducing the expression of tight junction proteins (occludin and ZO-1, increasing intestinal permeability and allowing the leakage of bacterial lipopolysaccharides, peptidoglycans, pathogen-associated molecules and inflammatory factors into the bloodstream. This activates the TLR4/NF-κB pathway, triggering systemic inflammation and neuroinflammation. However, gut microbiota-derived metabolites can inhibit the activation of the TLR4/NF-κB pathway. Figure support was provided by Figdraw. ZO-1, zonula occludens-1; TLR, Toll-like receptor; MyD88, myeloid differentiation factor 88; IKK, IκB kinase; NF-κB, nuclear factor-κB; LPS, lipopolysaccharide; PAMPs, pathogen-associated molecular patterns; IL, interleukin; SCFA, short chain fatty acid
Paper: Microbiota metabolites affect sleep as drivers of brain-gut communication (Review). Hanxing Cheng, et al. Int J Mol Med. 2025 Sep;56(3). PMC12236747, F2
Pathway figure: Inhibition of the activation of the TLR4/NFKB signaling pathway
